# KRT3 (keratin 3)

Organism: Homo sapiens
Source: OmniPath curated transcription factor targets

Targets, with the resources that list them (1):
- TNF (tumor necrosis factor): ORegAnno; PMID 16027109
